Minus-strand DNA synthesis

Organism: Homo sapiens
Source: Reactome R-HSA-164516; GO: RNA-templated DNA biosynthetic process (GO:0006278)

In the first part of reverse transcription, minus-strand synthesis, a DNA strand complementary to the HIV genomic RNA is synthesized, using the viral RNA as a template and a host cell lysine tRNA molecule as primer. The synthesis proceeds in two discrete steps, separated by a strand transfer event. As minus strand DNA is synthesized, the viral genomic RNA is degraded, also in several discrete steps. Two specific polypurine tracts (PPT sequences) in the viral RNA, one within the pol gene (central or cPPT) and one immediately preceding the U3 sequence (3' PPT) are spared from degradation and serve to prime synthesis of DNA complementary to the minus strand (plus-strand synthesis). During plus-strand synthesis, Preston and colleagues observed secondary sites of plus-strand initiation at low frequency both in the cell-free system and in cultured virus (Klarman et al., 1997). Both DNA synthesis and RNA degradation activities are catalyzed by the HIV-1 reverse transcriptase (RT) heterodimer.
Evidence (PubMed): 10723025, 7514143, 1282352, 1382072, 9371584

Parent pathway: Reverse Transcription of HIV RNA

Steps, following the curated links (steps without a link are placed after those that make their inputs):

Step 1: RTC binds NRTIs
Reaction: RTC with tRNA primer:RNA template + NRTIs → RTC:NRTIs
Takes place in: cytosol
Antiretroviral (ARV) therapy, comprising a backbone of two nucleos(t)ide reverse transcriptase inhibitors (NRTIs) plus another ARV, has helped extend life expectancy in people living with HIV (Orkin et al. 2018). NRTIs work by inhibiting HIV reverse transcriptase (RT), preventing transcription of HIV RNA to DNA. Emtricitabine, a cytidine analogue (Feng et al. 2009, Al-Majed et al. 2020) and tenofovir, an acyclic nucleotide diester analogue of adenosine monophosphate (McConville et al. 2015, Ray et al. 2016) are compounds which inhibit RT causing chain termination and inhibition of viral protein synthesis.
Where:
  RTC with tRNA primer:RNA template = complex of VPU (P05919) protein, REV (P04618) protein, p6 protein, 2 IN (Integrase) (P04585) protein (gag-pol), RT, VPR, PPIA, MA, HIV-1 RNA template:tRNA primer, VIF (P69723) protein
  p6 protein = any of p6 (P04585) protein (gag-pol), p6 (P04591) protein (gag)
  RT = complex of Reverse transcriptase/ribonuclease H (gag-pol), p51 (RT) (gag-pol)
  MA = any of MA (P04591) protein (gag), MA (P04585) protein (gag-pol)
  HIV-1 RNA template:tRNA primer = complex of tRNA-Lysine3, HIV-1 RNA template (EMBL:AF033819)
  NRTIs = any of emtricitabine, tenofovir
  emtricitabine = emtricitabine [Guide to Pharmacology:11244]
  tenofovir = tenofovir [Guide to Pharmacology:10948]
  RTC:NRTIs = complex of RTC with tRNA primer:RNA template, NRTIs
Evidence (PubMed): 26640223, 28737291, 32164970, 24741339, 19439089

Step 2: Synthesis of minus strand strong stop DNA (-sssDNA)
Reaction: dNTP + RTC with tRNA primer:RNA template → RTC with minus sssDNA:tRNA primer:RNA template + PPi
Takes place in: cytosol
Catalyst: RTC with tRNA primer:RNA template, RNA-directed DNA polymerase activity (active unit: RT) (EC 2.7.7.49)
Negative regulators: RTC:NRTIs | xenobiotic
To catalyze DNA synthesis, retroviral reverse transcriptase requires a primer strand to extend and a template strand to copy. For HIV-1, the primer is the 3'-end of a partially unwound lysine(3) tRNA annealed to the PBS (primer binding site) 179 bases from the 5' end of the retroviral genomic RNA (Isel et al. 1995). Reverse transcription of the viral genomic RNA proceeds from the bound tRNA primer to the 5' end of the viral RNA, yielding a minus-strand strong-stop DNA (-sssDNA) complementary to the R and U5 elements of the HIV-1 viral genome, as shown in the figure below (Telesnitsky and Goff 1997; Jonckheere et al. 2000). The reaction takes place in the host cell cytosol, and is catalyzed by the reverse transcriptase activity of the HIV-1 RT heterodimer.
NucleoCapsid (NC) protein prevents self-priming by generating or stabilizing a thermodynamically favored RNA-DNA heteroduplex instead of the kinetically favored TAR hairpin seen in reverse transcription experiments in vitro (Driscoll and Hughes 2000).
Where:
  dNTP = 2'-deoxyribonucleoside triphosphate
  RTC with minus sssDNA:tRNA primer:RNA template = complex of VPU (P05919) protein, REV (P04618) protein, p6 protein, 2 IN (Integrase) (P04585) protein (gag-pol), RT, VPR, minus sssDNA:RNA template:tRNA primer, PPIA, MA, VIF (P69723) protein
  minus sssDNA:RNA template:tRNA primer = complex of tRNA-Lysine3, minus sssDNA, HIV-1 RNA template (EMBL:AF033819)
  xenobiotic = carbovir triphosphate [PubChem Compound:135499583]
Evidence (PubMed): 10723025, 10982320, 7707372
Follows, from another pathway: Annealing of 3'-end of unwound transfer RNA primer with genomic RNA (in Early Phase of HIV Life Cycle)
Leads to: step 3

Step 3: RNase H-mediated cleavage of the RNA strand of the -sssDNA:RNA duplex
Reaction: RTC with minus sssDNA:tRNA primer:RNA template → RTC with nicked minus sssDNA:tRNA primer:RNA template
Takes place in: cytosol
Catalyst: RTC with minus sssDNA:tRNA primer:RNA template, RNA-DNA hybrid ribonuclease activity (active unit: RT) (EC 3.1.26.4)
As the reverse transcriptase activity of the HIV-1 RT heterodimer catalyzes the synthesis of minus-strand strong stop DNA (-sssDNA), the RNaseH activity of the same RT heterodimer catalyzes the degradation of the complementary viral genomic RNA sequences. Degradation of this RNA is required for the efficient transfer of the -sssDNA to the 5' end of the viral genomic RNA. The RNase H active site is positioned within the HIV-1 RT heterodimer so as to attack the RNA strand of the RNA:DNA duplex at a point 18 bases behind the site of reverse transcription (Furfine and Reardon 1991; Ghosh et al. 1995; Gopalakrishnan et al. 1992; Wohrl and Moelling 1990). The rate of RNase H cleavage is substantially lower than the rate of DNA synthesis, however (Kati et al. 1992), and may further depend on RT stalling and structural features of the viral genomic RNA template. The product of these combined DNA synthesis and RNA degradation events is a DNA strand still duplexed with extended viral genomic RNA fragments.
Where:
  RTC with nicked minus sssDNA:tRNA primer:RNA template = complex of VPU (P05919) protein, REV (P04618) protein, p6 protein, 2 IN (Integrase) (P04585) protein (gag-pol), RT, VPR, PPIA, MA, nicked minus sssDNA:RNA template:tRNA primer, VIF (P69723) protein
  nicked minus sssDNA:RNA template:tRNA primer = complex of tRNA-Lysine3, minus sssDNA, HIV-1 RNA template (EMBL:AF033819)
Evidence (PubMed): 10723025, 7535765, 1281479, 1702425, 1279694, 1703002
Leads to: step 4

Step 4: RNase H-mediated degradation of the RNA strand of the -sssDNA:RNA duplex
Reaction: RTC with nicked minus sssDNA:tRNA primer:RNA template → RTC with degraded RNA template and minus sssDNA
Takes place in: cytosol
Catalyst: RT, RNA-DNA hybrid ribonuclease activity (EC 3.1.26.4)
The rate of RNase H cleavage is substantially lower than the rate of DNA synthesis (Kati et al. 1992), so the product of the combined DNA synthesis and RNA degradation events catalyzed by the RT heterodimer mediating minus-strand strong stop DNA (-sssDNA) synthesis is a DNA segment still duplexed with extended viral genomic RNA fragments. In vitro, other RT heterodimers bind the remaining RNA:DNA heteroduplexes and their RNase H domains further degrade the viral genomic RNA (Wisniewski et al. 2000a, b).
Where:
  RTC with degraded RNA template and minus sssDNA = complex of VPU (P05919) protein, minus sssDNA:tRNA primer generated by RNAse-H, REV (P04618) protein, p6 protein, 2 IN (Integrase) (P04585) protein (gag-pol), RT, VPR, viral RNA template degraded by RNase-H (initial) (EMBL:AF033819), PPIA, MA, VIF (P69723) protein
  minus sssDNA:tRNA primer generated by RNAse-H = complex of tRNA-Lysine3, minus sssDNA
Evidence (PubMed): 1281479, 11035788, 10956669
Leads to: step 5

Step 5: First strand transfer mediated by Repeated (R) sequence
Reaction: RTC with degraded RNA template and minus sssDNA → RTC with minus sssDNA transferred to 3'-end of viral RNA template
Takes place in: cytosol
The minus strand strong stop DNA (-sssDNA) is transferred to the 3' end of the HIV-1 genomic RNA, where the 3' end of the -sssDNA anneals to the viral genomic R sequence motif (Ghosh et al. 1995; Klaver and Berkhout 1994; Ohi and Clever 2000; Telesnitsky and Goff 1997). Viral NC (nucleocapsid) protein may play a role in this transfer (Driscoll and Hughes 2000).
Where:
  RTC with minus sssDNA transferred to 3'-end of viral RNA template = complex of VPU (P05919) protein, REV (P04618) protein, p6 protein, 2 IN (Integrase) (P04585) protein (gag-pol), RT, VPR, viral RNA template degraded by RNase-H (initial) (EMBL:AF033819), minus sssDNA primer transferred to 3'- end of viral RNA template, PPIA, MA, VIF (P69723) protein
  minus sssDNA primer transferred to 3'- end of viral RNA template = complex of tRNA-Lysine3, minus sssDNA
Evidence (PubMed): 10954531, 7535765, 10982320, 7510065
Leads to: step 6

Step 6: Minus strand DNA synthesis resumes
Reaction: RTC with minus sssDNA transferred to 3'-end of viral RNA template → RTC with minus strand DNA synthesis initiated from 3'-end
Takes place in: cytosol
Catalyst: RTC with minus sssDNA transferred to 3'-end of viral RNA template, RNA-directed DNA polymerase activity (active unit: RT) (EC 2.7.7.49)
Synthesis of minus-strand DNA proceeds toward the 5' end of the PBS motif of the template HIV genomic RNA.
Where:
  RTC with minus strand DNA synthesis initiated from 3'-end = complex of VPU (P05919) protein, REV (P04618) protein, p6 protein, 2 IN (Integrase) (P04585) protein (gag-pol), RT, VPR, minus sssDNA primer transferred to 3'- end of viral RNA template, PPIA, viral minus strand DNA (initial), MA, VIF (P69723) protein
Evidence (PubMed): 10723025
Leads to: step 7

Step 7: RNase H-mediated cleavage of the template strand
Reaction: RTC with minus strand DNA synthesis initiated from 3'-end → RTC with extensive RNase-H digestion
Takes place in: cytosol
Catalyst: RTC with minus strand DNA synthesis initiated from 3'-end, RNA-DNA hybrid ribonuclease activity (active unit: RT) (EC 3.1.26.4)
As the reverse transcriptase activity of the HIV-1 RT heterodimer catalyzes the extension of the minus-strand DNA, the RNaseH activity catalyzes the degradation of the complementary viral genomic RNA sequences. Telesnitsky and Goff (1993) observed that two defective forms of reverse transcriptase can complement to restore retroviral infectivity. The RNase H active site is positioned within the HIV-1 RT heterodimer so as to attack the RNA strand of the RNA:DNA duplex at a point 18 bases behind the site of reverse transcription (Furfine and Reardon 1991; Ghosh et al. 1995; Gopalakrishnan et al. 1992; Wohrl and Moelling 1990). The rate of RNase H cleavage is substantially lower than the rate of DNA synthesis and the level of its activity in vivo is unclear, however (Kati et al. 1992). The product of these combined DNA synthesis and RNA degradation events is a DNA strand still duplexed with extended viral genomic RNA fragments.
Where:
  RTC with extensive RNase-H digestion = complex of VPU (P05919) protein, REV (P04618) protein, p6 protein, 2 IN (Integrase) (P04585) protein (gag-pol), RT, viral RNA template being digested by RNase-H (extensive) (EMBL:AF033819), VPR, PPIA, MA, viral minus strand DNA (initial), minus sssDNA primer for minus strand DNA extension, VIF (P69723) protein
  minus sssDNA primer for minus strand DNA extension = complex of tRNA-Lysine3, minus sssDNA
Evidence (PubMed): 10723025, 15542682, 7681062, 7535765, 1281479, 1702425, 7693456, 1279694, 1703002
Leads to: step 8

Step 8: RNase H-mediated degradation of the template strand
Reaction: RTC with extensive RNase-H digestion → RTC with extending minus strand DNA
Takes place in: cytosol
Catalyst: RTC with extensive RNase-H digestion, RNA-DNA hybrid ribonuclease activity (active unit: RT) (EC 3.1.26.4)
The rate of RNase H cleavage is substantially lower than the rate of DNA synthesis (Kati et al. 1992), so the product of the combined DNA synthesis and RNA degradation events catalyzed by the RT heterodimer mediating minus-strand DNA synthesis is a DNA segment still duplexed with extended viral genomic RNA fragments. Other RT heterodimers bind the remaining RNA:DNA heteroduplexes and their RNase H domains further degrade the viral genomic RNA (Wisniewski et al. 2000a, b). Two PPT (polypurine tract) sequence motifs in the template, one immediately 5' to the U3 sequence and one located within the pol gene in the center of the viral genome, are spared from degradation (Charneau et al. 1992; Julias et al. 2004; Pullen et al. 1993).
Where:
  RTC with extending minus strand DNA = complex of VPU (P05919) protein, REV (P04618) protein, p6 protein, 2 IN (Integrase) (P04585) protein (gag-pol), RT, VPR, PPIA, MA, minus strand DNA (extending), viral RNA template extensively digested except in PPT region (EMBL:AF033819), minus sssDNA primer for minus strand DNA extension, VIF (P69723) protein
Evidence (PubMed): 15542682, 7681062, 1560526, 1693920, 11035788, 10956669
Leads on, in another pathway, to: 3' PPT-primed initiation of plus-strand DNA synthesis (in Plus-strand DNA synthesis)

Genes (1): PPIA
HIV-1 M:B_HXB2R genes: gag, gag-pol, rev, vif, vpr, vpu
Human immunodeficiency virus 1 genes: EMBL:AF033819